Oxytocin signaling
Organism: Homo sapiens
SIGNOR pathway: SIGNOR-OS

Causal relations, from stimulus to outcome:
- PAM (Peptidyl-glycine alpha-amidating monooxygenase) [extracellular] up-regulates the activity of Oxytocin by cleavage.
  Evidence (PMID 23084901; Homo sapiens): Nevertheless, overall the results of this study show that peptide sequence recognition is an important aspect of the interactions of the prohormone substrates prooxytocin (3d) and procalcitonin (7e) with PAM, which is mirrored in the potency of analogous peptidomimetic glycolate inhibitors of the enzyme.
- TAC1 (Protachykinin-1) [extracellular] up-regulates the quantity of OXT [extracellular] (indirect).
  Evidence (PMID 35045339): Social touch-like tactile stimulation activates a tachykinin 1-oxytocin pathway to promote social interactions Functionally, activation of PVH-projecting Tac1+ neurons increases firing of oxytocin neurons, promotes social interactions, and increases preference for the social touch context, whereas reducing activity of Tac1+ neurons abolishes ST-induced oxytocin neuronal firing.
- THRA (Thyroid hormone receptor alpha) [receptor] increases the expression of OXT [extracellular] by transcriptional regulation (indirect).
  Evidence (PMID 6153132; Homo sapiens): The human and rat OT promoters could be stimulated by the ligand-activated estrogen receptors ERalpha and ERbeta, the thyroid hormone receptor THRapha, and the retinoic acid receptors RARalpha and RARbeta in a variety of cells (3, 477, 478). However, it is important to note that these results were obtained from cotransfection experiments in cell lines, i.e., under nonphysiological circumstances.
- GRK2 (G protein-coupled receptor kinase 2) [receptor] down-regulates the activity of OXTR [receptor] by phosphorylation.
  Evidence (PMID 16179383; Chlorocebus aethiops, COS-7 cell): Recent experiments in COS-7 cells transfected with OTR have demonstrated that a rapid GRK2-mediated phosphorylation of the agonist-occupied OTR is a key first step leading to its desensitization, and that it precedes and is required for β-arrestin-dependent internalization
- ESR2 (Estrogen receptor beta) [receptor] increases the expression of OXT [extracellular] by transcriptional regulation (indirect).
  Evidence (PMID 6153132; Homo sapiens): The human and rat OT promoters could be stimulated by the ligand-activated estrogen receptors ERalpha and ERbeta, the thyroid hormone receptor THRapha, and the retinoic acid receptors RARalpha and RARbeta in a variety of cells (3, 477, 478). However, it is important to note that these results were obtained from cotransfection experiments in cell lines, i.e., under nonphysiological circumstances.
- PCSK2 (Neuroendocrine convertase 2) down-regulates the quantity of OXT [extracellular] by cleavage.
  Evidence (PMID 11690596; Homo sapiens, hypophysis): Oxytocin-extended form is further cleaved by enzymatic activity to yield the nine-amino-acid active peptide, OT. The proteolysis may involve several pro-hormone convertases, convertase 2 (PC2) (20p11-1-11.2) and convertase 5 (PC5) (9q21.3) (Gabreels et al 1998). Both enzymes are found in OT neurosecretory vesicles and are a part of a family of subtilisen/kexinlike convertases (Seidah et al 1994). It is a product of the OT gene located at human gene locus 20p13 (Rao et al 1992). The processing cascade results in the production of neurophysin I and OT extended form (OT-X), which is OT with a C-terminal, three-amino-acid extension.
- PCSK2 up-regulates the quantity of Neurophysin 1 by cleavage.
  Evidence (PMID 11690596; Homo sapiens, hypophysis): Oxytocin-extended form is further cleaved by enzymatic activity to yield the nine-amino-acid active peptide, OT. The proteolysis may involve several pro-hormone convertases, convertase 2 (PC2) (20p11-1-11.2) and convertase 5 (PC5) (9q21.3) (Gabreels et al 1998). Both enzymes are found in OT neurosecretory vesicles and are a part of a family of subtilisen/kexinlike convertases (Seidah et al 1994). It is a product of the OT gene located at human gene locus 20p13 (Rao et al 1992). The processing cascade results in the production of neurophysin I and OT extended form (OT-X), which is OT with a C-terminal, three-amino-acid extension.
- PCSK2 up-regulates the quantity of Oxytocin by cleavage.
  Evidence (PMID 11690596; Homo sapiens, hypophysis): Oxytocin-extended form is further cleaved by enzymatic activity to yield the nine-amino-acid active peptide, OT. The proteolysis may involve several pro-hormone convertases, convertase 2 (PC2) (20p11-1-11.2) and convertase 5 (PC5) (9q21.3) (Gabreels et al 1998). Both enzymes are found in OT neurosecretory vesicles and are a part of a family of subtilisen/kexinlike convertases (Seidah et al 1994). It is a product of the OT gene located at human gene locus 20p13 (Rao et al 1992). The processing cascade results in the production of neurophysin I and OT extended form (OT-X), which is OT with a C-terminal, three-amino-acid extension.
- CD38 (ADP-ribosyl cyclase/cyclic ADP-ribose hydrolase 1) up-regulates the quantity of OXT [extracellular] by relocalization (indirect).
  Evidence (PMID 17287729; Mus musculus): CD38 is critical for social behaviour by regulating oxytocin secretion Consistently, the plasma level of oxytocin (OT), but not vasopressin, was strongly decreased in CD38-/- mice. Replacement of OT by subcutaneous injection or lentiviral-vector-mediated delivery of human CD38 in the hypothalamus rescued social memory and maternal care in CD38-/- mice.
- CAPRIN2 (Caprin-2) stabilizes OXT [extracellular] by post transcriptional regulation.
  Evidence (PMID 35051932; Homo sapiens, HEK-293 cell): Transcriptional and post-transcriptional regulation of oxytocin and vasopressin gene expression by CREB3L1 and CAPRIN2 Altogether, the data indicate that CAPRIN2 binds Oxt mRNA  Therefore, we propose that CAPRIN2 facilitates post-transcriptional modifications that increase Oxt transcript stability.
- PCSK5 (Proprotein convertase subtilisin/kexin type 5) down-regulates the quantity of OXT [extracellular] by cleavage.
  Evidence (PMID 11690596; Homo sapiens, hypophysis): Oxytocin-extended form is further cleaved by enzymatic activity to yield the nine-amino-acid active peptide, OT. The proteolysis may involve several pro-hormone convertases, convertase 2 (PC2) (20p11-1-11.2) and convertase 5 (PC5) (9q21.3) (Gabreels et al 1998). Both enzymes are found in OT neurosecretory vesicles and are a part of a family of subtilisen/kexinlike convertases (Seidah et al 1994). It is a product of the OT gene located at human gene locus 20p13 (Rao et al 1992). The processing cascade results in the production of neurophysin I and OT extended form (OT-X), which is OT with a C-terminal, three-amino-acid extension.
- PCSK5 up-regulates the quantity of Neurophysin 1 by cleavage.
  Evidence (PMID 11690596; Homo sapiens, hypophysis): Oxytocin-extended form is further cleaved by enzymatic activity to yield the nine-amino-acid active peptide, OT. The proteolysis may involve several pro-hormone convertases, convertase 2 (PC2) (20p11-1-11.2) and convertase 5 (PC5) (9q21.3) (Gabreels et al 1998). Both enzymes are found in OT neurosecretory vesicles and are a part of a family of subtilisen/kexinlike convertases (Seidah et al 1994). It is a product of the OT gene located at human gene locus 20p13 (Rao et al 1992). The processing cascade results in the production of neurophysin I and OT extended form (OT-X), which is OT with a C-terminal, three-amino-acid extension.
- PCSK5 up-regulates the quantity of Oxytocin by cleavage.
  Evidence (PMID 11690596; Homo sapiens, hypophysis): Oxytocin-extended form is further cleaved by enzymatic activity to yield the nine-amino-acid active peptide, OT. The proteolysis may involve several pro-hormone convertases, convertase 2 (PC2) (20p11-1-11.2) and convertase 5 (PC5) (9q21.3) (Gabreels et al 1998). Both enzymes are found in OT neurosecretory vesicles and are a part of a family of subtilisen/kexinlike convertases (Seidah et al 1994). It is a product of the OT gene located at human gene locus 20p13 (Rao et al 1992). The processing cascade results in the production of neurophysin I and OT extended form (OT-X), which is OT with a C-terminal, three-amino-acid extension.
- LNPEP (Leucyl-cystinyl aminopeptidase) destabilizes Oxytocin by cleavage.
  Evidence (PMID 25767437; Homo sapiens): It has been shown that the steady state of the mature OT form can be controlled by an oxytocinase (P-LAP) that is produced in periphery and centrally by the OT-magnocellular neurons. Noticeably, P-LAP is also expressed in parvocellular OT neurons and in other brain structures  The OT intermediate forms are produced from E16.5 (see above) but the mature amidated OT form is detected only from birth. The released mature form is then degraded by an oxytocinase (PLAP)
- ESR1 (Estrogen receptor) [nuclear factor] increases the expression of OXT [extracellular] by transcriptional regulation (indirect).
  Evidence (PMID 6153132; Homo sapiens): The human and rat OT promoters could be stimulated by the ligand-activated estrogen receptors ERalpha and ERbeta, the thyroid hormone receptor THRapha, and the retinoic acid receptors RARalpha and RARbeta in a variety of cells (3, 477, 478). However, it is important to note that these results were obtained from cotransfection experiments in cell lines, i.e., under nonphysiological circumstances.
- RARA (Retinoic acid receptor alpha) [nuclear factor] increases the expression of OXT [extracellular] by transcriptional regulation (indirect).
  Evidence (PMID 6153132; Homo sapiens): The human and rat OT promoters could be stimulated by the ligand-activated estrogen receptors ERalpha and ERbeta, the thyroid hormone receptor THRapha, and the retinoic acid receptors RARalpha and RARbeta in a variety of cells (3, 477, 478). However, it is important to note that these results were obtained from cotransfection experiments in cell lines, i.e., under nonphysiological circumstances.
- RARB (Retinoic acid receptor beta) [nuclear factor] increases the expression of OXT [extracellular] by transcriptional regulation (indirect).
  Evidence (PMID 6153132; Homo sapiens): The human and rat OT promoters could be stimulated by the ligand-activated estrogen receptors ERalpha and ERbeta, the thyroid hormone receptor THRapha, and the retinoic acid receptors RARalpha and RARbeta in a variety of cells (3, 477, 478). However, it is important to note that these results were obtained from cotransfection experiments in cell lines, i.e., under nonphysiological circumstances.
- CREB3L1 (Cyclic AMP-responsive element-binding protein 3-like protein 1) [nuclear factor] increases the expression of OXT [extracellular] by transcriptional regulation (indirect).
  Evidence (PMID 35051932; Homo sapiens, HEK-293 cell): Transcriptional and post-transcriptional regulation of oxytocin and vasopressin gene expression by CREB3L1 and CAPRIN2 By luciferase assays, we demonstrate that CREB3L1 may be a transcription factor regulating Oxt gene expression. By RNA immunoprecipitation assays and northern blot analysis of Oxt mRNA poly(A) tails, we have found that CAPRIN2 binds Oxt mRNA and regulates its poly(A) tail length. To investigate transcriptional regulation of the OXT gene by CREB3L1, we performed luciferase assays using a proximal Oxt promoter region transfected in HEK293T cells. The expression of full-length CREB3L1 (CREB3L1FL) and a constitutively active CREB3L1 (CREB3L1CA) significantly increased luciferase activity by 5.4- and 3.2-fold, respectively, compared with controls
- OXTR (Oxytocin receptor) [receptor] up-regulates the activity of DRD2 [receptor] by binding.
  Evidence (PMID 27425032; Rattus norvegicus): Dopamine D2 receptor (D2R)–oxytocin receptor (OTR) interactions exist within heterocomplexes with facilitatory effects on D2R recognition and Gi/o coupling. Dopamine D2 receptor (D2R)–oxytocin receptor (OTR) interactions exist within heterocomplexes with facilitatory effects on D2R recognition and Gi/o coupling.
- OXTR [receptor] up-regulates the activity of GNAS by binding.
  Evidence (PMID 31160049; Homo sapiens; GPCR-Ga dataset): Here we systematically quantified ligand-induced interactions between 148 GPCRs and all 11 unique G alpha subunit C-termini. For each receptor, we probed chimeric G alpha subunit activation via a transforming growth factor-alpha (TGF alpha) shedding response in HEK293 cells lacking endogenous Gq/11- and G12/13- signaling.   We defined positive coupling if any member of the subfamily scored LogRAi ≥ -1 and negative coupling if all of the members scored LogRAi < -1 (Figure 3A-B). ROC analysis gives AUC = 0.78 (Figure S4A) when considering high-confidence known coupling data and suggested a threshold of LogRAi ≥ -1.0 for defining true couplings.   The score associated to this interaction has a LogRAi ≥ -1.0.
  Evidence (PMID 30739093; Homo sapiens): OT binds to its cognate G protein–coupled receptor (OTR) and exerts diverse effects, including stimulation (Gs) or inhibition (Gi/o) of adenylyl cyclase, stimulation of potassium channel currents (Gi), and activation of phospholipase C (Gq).
- OXTR [receptor] up-regulates the activity of GNAI1 by binding.
  Evidence (PMID 31160049; Homo sapiens, HEK-293A cell; GPCR-Ga dataset): Here we systematically quantified ligand-induced interactions between 148 GPCRs and all 11 unique G alpha subunit C-termini. For each receptor, we probed chimeric G alpha subunit activation via a transforming growth factor-alpha (TGF alpha) shedding response in HEK293 cells lacking endogenous Gq/11- and G12/13- signaling.   We defined positive coupling if any member of the subfamily scored LogRAi ≥ -1 and negative coupling if all of the members scored LogRAi < -1 (Figure 3A-B). ROC analysis gives AUC = 0.78 (Figure S4A) when considering high-confidence known coupling data and suggested a threshold of LogRAi ≥ -1.0 for defining true couplings.   The score associated to this interaction has a LogRAi ≥ -1.0.
  Evidence (PMID 30739093; Homo sapiens): OT binds to its cognate G protein–coupled receptor (OTR) and exerts diverse effects, including stimulation (Gs) or inhibition (Gi/o) of adenylyl cyclase, stimulation of potassium channel currents (Gi), and activation of phospholipase C (Gq).
- OXTR [receptor] up-regulates the activity of GNAQ by binding.
  Evidence (PMID 30739093; Homo sapiens): OT binds to its cognate G protein–coupled receptor (OTR) and exerts diverse effects, including stimulation (Gs) or inhibition (Gi/o) of adenylyl cyclase, stimulation of potassium channel currents (Gi), and activation of phospholipase C (Gq).
- Oxytocin (Oxytocin-neurophysin 1 proprotein) up-regulates the activity of OXTR [receptor] by binding.
  Evidence (PMID 11274341; Homo sapiens): The neurohypophysial peptide oxytocin (OT) and OT-like hormones facilitate reproduction in all vertebrates at several levels. The major site of OT gene expression is the magnocellular neurons of the hypothalamic paraventricular and supraoptic nuclei. In response to a variety of stimuli such as suckling, parturition, or certain kinds of stress, the processed OT peptide is released from the posterior pituitary into the systemic circulation.  The OT receptor is a typical class I G protein-coupled receptor that is primarily coupled via G(q) proteins to phospholipase C-beta.
- Oxytocin up-regulates OXTR [receptor] by binding.
  Evidence (PMID 1313946; Homo sapiens): The oxytocin receptor, expressed in xenopus oocytes, specifically responds to oxytocin and induces an inward membrane current
- Oxytocin up-regulates GABA-A (protein family) [receptor] (indirect).
  Evidence (PMID 33536967; Homo sapiens): OT inhibits corticotropin-releasing factor (CRF) mRNA expression at the hypothalamus, resulting in antistress and anti-anxiety effects  It has been demonstrated that the inhibitory effect of OT on CRF mRNA expression is not a direct one on CRF neurons. GABAergic neurons are present in the surroundings of the PVN (peri-PVN). These GABA-projecting neurons into the PVN inhibits CRF expression via GABAA receptors
- Neurophysin 1 (Oxytocin-neurophysin 1 proprotein) up-regulates the quantity of Oxytocin by binding.
  Evidence (PMID 9511957; Homo sapiens, pituitary gland cell line): Neurophysins I and II (NPI and NPII) serve in the neurosecretory granules of the posterior pituitary as carrier proteins for the neurophyseal hormones oxytocin (OT) and vasopressin (VP), respectively, until the latter are released into blood.
- DRD2 (Dopamine receptor D2) [receptor] up-regulates the activity of GNB5 by binding.
  Evidence (PMID 21303898; Homo sapiens): The D2-class dopamine receptors (D2, D3, and D4) couple to the Gi/o family of G proteins and thus induce inhibition of AC
- GABA-A (protein family: GABRP, GABRD, GABRA1, GABRB1, GABRG2, GABRR1, GABRB3, GABRR2, GABRA5, GABRA3, GABRA2, GABRB2, GABRA4, GABRE, GABRA6, GABRG1, GABRG3, GABRQ) [receptor] down-regulates Excitatory_synaptic_transmission (phenotype) (indirect).
  Evidence (PMID 18790874; Homo sapiens, central nervous system): Gamma-Aminobutyric acid (GABA1), the major inhibitory neurotransmitter in the brain, exerts its action via ionotropic GABAA and metabotropic GABAB receptors. GABAA receptors (GABAA-Rs) are the major inhibitory receptors in the central nervous system (CNS).
- GNAQ (Guanine nucleotide-binding protein G(q) subunit alpha) up-regulates HRAS by binding.
  Evidence (PMID 9235901; Homo sapiens): Galfaq/11 subunits also activate p21ras
- GNAQ up-regulates PLCB1 by binding.
  Evidence (PMID 8245028; Homo sapiens): The beta- but not the gamma- and delta-type isozymes of inositol phospholipid-specific phospholipase c (plc) are activated by g protein alpha q and beta gamma subunits.
- GNAQ up-regulates PLCE1 by binding.
  Evidence (PMID 17251915; Homo sapiens): Typically galfas stimulates adenylyl cyclase and increases levels of cyclic amp (camp), whereas galfai inhibits adenylyl cyclase and lowers camp levels, and members of the galfaq family bind to and activate phospholipase c (plc), which cleaves phosphatidylinositol bisphosphate (pip2) into diacylglycerol and inositol triphosphate (ip3). The gbeta subunits and ggamma subunits function as a dimer to activate manymolecules, including phospholipases, ion channels and lipid kinases.
- GNAS (Guanine nucleotide-binding protein G(s) subunit alpha isoforms short) up-regulates the activity of Adenylate_cyclase (protein family) by binding.
  Evidence (PMID 12145344; Homo sapiens): HETEROTRIMERIC G PROTEINS are essential for cell signaling throughout the body. The stimulatory G protein, Gs, couples activation of a host of different transmembrane receptors to adenylyl cyclase stimulation, leading to intracellular generation of cAMP
- GNAI1 (Guanine nucleotide-binding protein G(i) subunit alpha-1) down-regulates the activity of Adenylate_cyclase (protein family) by binding.
  Evidence (PMID 15922020; Homo sapiens): Activation of receptors coupled to inhibitory G proteins (Galpha i/o) has opposing consequences for cyclic AMP accumulation and the activity of cyclic AMP-dependent protein kinase, depending on the duration of stimulation. Acute activation inhibits the activity of adenylate cyclase, thereby attenuating cyclic AMP accumulation; in contrast, persistent activation of Galpha i/o-coupled receptors produces a paradoxical enhancement of adenylate cyclase activity, thus increasing cyclic AMP accumulation when the action of the inhibitory receptor is terminated.
- GNB5 (Guanine nucleotide-binding protein subunit beta-5) down-regulates the activity of Adenylate_cyclase (protein family) by binding.
  Evidence (PMID 21303898; Homo sapiens, dopaminergic neuron): The D2-class dopamine receptors (D2, D3, and D4) couple to the Gi/o family of G proteins and thus induce inhibition of AC
- HRAS (GTPase HRas) up-regulates RAF1 by binding.
  Evidence (PMID 21779497; Homo sapiens): The first RAS effector pathway to be identified was the RAF-MEK-ERK pathway. This pathway is an essential, shared element of mitogenic signaling involving tyrosine kinase receptors, leading to a wide range of cellular responses, including growth, differentiation, inflammation, and apoptosis.23 The RAF family of proteins (Raf-1, A-Raf, and B-Raf) is serine/threonine kinases that bind to the effector region of RAS-GTP, thus inducing translocation of the protein to the plasma membrane.
- PLCB1 (1-phosphatidylinositol 4,5-bisphosphate phosphodiesterase beta-1) up-regulates the quantity of 1D-myo-inositol 1,4,5-trisphosphate (small molecule) by chemical modification.
  Evidence (PMID 23880553; in vitro): Phospholipase C (PLC) enzymes convert phosphatidylinositol-4,5-bisphosphate into the second messengers diacylglycerol and inositol-1,4,5-triphosphate.
- PLCB1 up-regulates the quantity of 1,2-diacyl-sn-glycerol (small molecule) by chemical modification.
  Evidence (PMID 23880553; in vitro): Phospholipase C (PLC) enzymes convert phosphatidylinositol-4,5-bisphosphate into the second messengers diacylglycerol and inositol-1,4,5-triphosphate.
- PLCE1 (1-phosphatidylinositol 4,5-bisphosphate phosphodiesterase epsilon-1) up-regulates 1,2-diacyl-sn-glycerol (small molecule) by chemical modification.
  Evidence (PMID 17251915; Homo sapiens): Typically galfas stimulates adenylyl cyclase and increases levels of cyclic amp (camp), whereas galfai inhibits adenylyl cyclase and lowers camp levels, and members of the galfaq family bind to and activate phospholipase c (plc), which cleaves phosphatidylinositol bisphosphate (pip2) into diacylglycerol and inositol triphosphate (ip3). The gbeta subunits and ggamma subunits function as a dimer to activate many molecules, including phospholipases, ion channels and lipid kinases.
- Adenylate_cyclase (protein family: ADCY6, ADCY3, ADCY9, ADCY5, ADCY8, ADCY7, ADCY2, ADCY1, ADCY4, ADCY10) up-regulates the quantity of 3',5'-cyclic AMP (small molecule) by chemical modification.
  Evidence (PMID 11376933; Homo sapiens): To date, ten different mammalian isoforms of adenylyl cyclase (AC) have been cloned and characterized. Each isoform has its own distinct tissue distribution and regulatory properties, providing possibilities for different cells to respond diversely to similar stimuli. The product of the enzymatic reaction catalyzed by ACs, cyclic AMP (cAMP) has been shown to play a crucial role for a variety of fundamental physiological cell functions ranging from cell growth and differentiation, to transcriptional regulation and apoptosis.
- 1D-myo-inositol 1,4,5-trisphosphate (small molecule) up-regulates the activity of ITPR1 [receptor] by chemical activation.
  Evidence (PMID 24646566; Homo sapiens): The key event in activation of fluid secretion is an increase in intracellular [ca2+] ([ca2+]i) triggered by ip3-induced release of ca2+ from er via the ip3r. ip3rs determine the site of initiation and the pattern of [ca2+]i signal in the cell.
- 3',5'-cyclic AMP (small molecule) up-regulates the activity of PKA (protein family) by chemical activation.
  Evidence (PMID 26687711; Homo sapiens): Inactive PKA exists as a holoenzyme, comprised of two regulatory (R) subunits and two catalytic subunits . In the presence of cAMP, the holoenzyme becomes active by binding two cAMP molecules cooperatively to each R subunit, resulting in a conformational change in the R subunits, thus releasing the two C subunits to phosphorylate downstream targets
- 1,2-diacyl-sn-glycerol (small molecule) up-regulates calcium(2+) (small molecule) (indirect).
  Evidence (PMID 18593525; Homo sapiens): Dag and ip3 initiate further signal transduction pathways through activation of protein kinase c (pkc) and intracellular calcium release.
- RAF1 (RAF proto-oncogene serine/threonine-protein kinase) up-regulates MEK1/2 (protein family) by phosphorylation.
  Evidence (PMID 11018021; Homo sapiens; Catalyzes the concomitant phosphorylation of a threonine and a tyrosine residue in a Thr-Glu-Tyr sequence located in MAP kinases.): The best characterized Raf substrates are MEK1 and MEK2. The activation of MEK1/2 by Raf is required to mediate many of the cellular responses to Raf activation, suggesting that MEK1/2 are the dominant Raf effector proteins.
- ITPR1 (Inositol 1,4,5-trisphosphate-gated calcium channel ITPR1) [receptor] up-regulates the quantity of calcium(2+) (small molecule) by chemical modification.
  Evidence (PMID 24646566; Homo sapiens): The key event in activation of fluid secretion is an increase in intracellular [ca2+] ([ca2+]i) triggered by ip3-induced release of ca2+ from er via the ip3r. ip3rs determine the site of initiation and the pattern of [ca2+]i signal in the cell.
- calcium(2+) (small molecule) up-regulates Synaptic_vesicle_exocytosis (phenotype) [extracellular] (indirect).
  Evidence (PMID 11988172; Homo sapiens, neuron): Ca(2+) influx through voltage-gated channels initiates the exocytotic fusion of synaptic vesicles to the plasma membrane.
- calcium(2+) (small molecule) up-regulates Excitatory_synaptic_transmission (phenotype) (indirect).
  Evidence (PMID 29953871; Homo sapiens, neuron): Ca2+ is arguably the most important second messenger in the brain because of its pivotal roles in presynaptic neurotransmitter release, postsynaptic responses, and plasticity induction.
- calcium(2+) (small molecule) up-regulates Synaptic_plasticity (phenotype) (indirect).
  Evidence (PMID 29953871; Homo sapiens, neuron): Ca2+ is arguably the most important second messenger in the brain because of its pivotal roles in presynaptic neurotransmitter release, postsynaptic responses, and plasticity induction.
- calcium(2+) (small molecule) up-regulates Calcineurin (complex) by chemical activation.
  Evidence (PMID 22944199; Homo sapiens): Non-canonical Wnt/Ca2+ pathway has also been implicated in multiple functions including cell adhesion and cell movements during gastrulation. In this signaling cascade, binding of Wnt to the Fzd receptor leads to the release of intracellular Ca2+, a process which is mediated through heterotrimeric G proteins, PLC (phospholipase C) and CamKII (calcium-calmodulin-dependent kinae II) as well as PKC (protein kinase C). The increased intracellular Ca2+ concentration also activates the calcineurin phosphatase, leading to activation of the transcription factor NFAT (nuclear factor of activated T cell).
- PKA (protein family: PRKACA, PRKACG, PRKACB) up-regulates Synaptic_plasticity (phenotype) (indirect).
  Evidence (PMID 23125836; Homo sapiens, neuron, anterior cingulate cortex): PKA is activated by Group I mGluRs in ACC neurons. The cAMP signaling pathway contributes to the activity-dependent synaptic plasticity in the anterior cingulate cortex
- PKA (protein family) up-regulates the activity of CREB1 [nuclear factor] by phosphorylation at Ser119 (EILSRRPsYRKILND).
  Evidence (PMID 8386317; Homo sapiens): CREB is phosphorylated on Ser133 by PKA (protein kinase A), promoting the recruitment of the co-activator proteins CBP (CREB-binding protein) and p300; this has been proposed to increase the transcription of CREB-dependent genes.
- PKA (protein family) up-regulates Postsynaptic density assembly (phenotype) (indirect).
  Evidence (PMID 23125836; Homo sapiens, neuron, anterior cingulate cortex): PKA is activated by Group I mGluRs in ACC neurons. The cAMP signaling pathway contributes to the activity-dependent synaptic plasticity in the anterior cingulate cortex
- MEK1/2 (protein family: MAP2K2, MAP2K1) up-regulates ERK1/2 (protein family) by phosphorylation.
  Evidence (PMID 11971971; Homo sapiens): Mapk1 is phosphorylated by map2k1/mek1 and map2k2/mek2 on thr-185 and tyr-187 in response to external stimuli like insulin or ngf. Both phosphorylations are required for activity.
- Calcineurin (complex: PPP3R1, PPP3CA) up-regulates Chemorepulsion_of_axon (phenotype) (indirect).
  Evidence (PMID 15363394; Homo sapiens): In this study, we have identified CaMKII and CaN-PP1 as the downstream effectors of localized Ca2+ signals in mediating attractive and repulsive turning responses of growth cones, respectively. Local Ca2+ elevation activates CaMKII and CaN-PP1 for attraction and repulsion, respectively.
- ERK1/2 (protein family: MAPK3, MAPK1) up-regulates Neurogenesis (phenotype) (indirect).
  Evidence (PMID 12676795; Mus musculus, neuron): Activation of the Ras-MAPK/Erk signaling cascade is essential for neurotrophin-promoted differentiation of neurons and PC12 cells.
- CREB1 (Cyclic AMP-responsive element-binding protein 1) [nuclear factor] up-regulates Synaptic_plasticity (phenotype) (indirect).
  Evidence (PMID 17584923; Mus musculus, brain): These findings, together with studies in Aplysia and Drosophila, strongly suggest that CREB is an evolutionary conserved component of the molecular cascade of events leading to memory consolidation.

Genes: ADCY1, ADCY10, ADCY2, ADCY3, ADCY4, ADCY5, ADCY6, ADCY7, ADCY8, ADCY9, CAPRIN2, CD38, CREB1, CREB3L1, DRD2, ESR1, ESR2, GABRA1, GABRA2, GABRA3, GABRA4, GABRA5, GABRA6, GABRB1, GABRB2, GABRB3, GABRD, GABRE, GABRG1, GABRG2, GABRG3, GABRP, GABRQ, GABRR1, GABRR2, GNAI1, GNAQ, GNAS, GNB5, GRK2, HRAS, ITPR1, LNPEP, MAP2K1, MAP2K2, MAPK1, MAPK3, OXT, OXTR, PAM, PCSK2, PCSK5, PLCB1, PLCE1, PPP3CA, PPP3R1, PRKACA, PRKACB, PRKACG, RAF1, RARA, RARB, TAC1, THRA